Reaction: Halides (MNXM526184) + R-2-Hydroxyacids (MNXM681039) = R-2-Haloacids (MNXM681038) + H2O (WATER)
Not balanced or not checked.
Compounds:
- Halides (MNXM526184; seedM:cpd27226)
- R-2-Hydroxyacids (MNXM681039; seedM:cpd28020), C2H2O3*, charge -1, SMILES [*][C@@H](O)C(=O)[O-]
- R-2-Haloacids (MNXM681038; seedM:cpd28019), C2H2O2*2, charge 0, SMILES [*]C([*])C(=O)O
- H2O (WATER; mnx:WATER), H2O, charge 0, SMILES [H]O[H]

The same reaction in each source database:
- ModelSEED: H2O + R-2-Haloacids = Halides + R-2-Hydroxyacids

Names: DL-2-haloacid dehalogenase; (S)-2-haloacid dehalogenase (configuration-retaining); 2-haloacid dehalogenase (configuration-retaining); 2-haloalkanoic acid dehalogenase; 2-haloalkanoid acid halidohydrolase; DL-DEXr; RXN-6263.c
EC numbers: 3.8.1.11 (2-haloacid dehalogenase (configuration-retaining))
Source identifiers: ModelSEED rxn24143
MetaNetX MNXR176907
